p62_complex
Type: complex
Organism: Homo sapiens
Identifier: SIGNOR-C259
Members: NUP62, NUP54, NUP58

Targets:
1. p62_complex (complex) up-regulates Nuclear_pore_function (phenotype) (indirect). PMID 2050741